# 3-oxoadipate:acetyl-CoA acetyltransferase
EC 2.3.1.318
Also called: 3-oxoadipate cleavage enzyme

Reactions in KEGG
3-Oxoadipate + Acetyl-CoA <=> Acetoacetate + Succinyl-CoA (R13360)

Pathways
Benzoate degradation (map00362)
Microbial metabolism in diverse environments (map01120)

Orthologs
3-oxoadipate:acetyl-CoA acetyltransferase (K27848)
